2,4-diaminohypoxanthine
Rattus norvegicus, Comparative Toxicogenomics Database, MeSH C017202

2,4-diaminohypoxanthine results in decreased expression of protein:
- Gch1 (PMID 12855421)

Interactions in context:
- [2,4-diaminohypoxanthine results in decreased activity of GCH1 protein] which affects the susceptibility to Acetylcholine (PMID 12855421)
- [2,4-diaminohypoxanthine results in decreased activity of GCH1 protein] which affects the susceptibility to Calcimycin (PMID 12855421)
- sepiapterin inhibits the reaction [[2,4-diaminohypoxanthine results in decreased activity of GCH1 protein] which affects the susceptibility to Calcimycin] (PMID 12855421)
